A KEGG reference pathway (all organisms) (part 1 of 2)

Reaction sequence 1:
(1) Acetyl-[acyl-carrier protein] + Malonyl-[acyl-carrier protein] => Acetoacetyl-[acp]. Reaction R04355: Acetyl-[acyl-carrier protein] + Malonyl-[acyl-carrier protein] <=> Acetoacetyl-[acp] + CO2 + Acyl-carrier protein [EC 2.3.1.179, 2.3.1.41, 2.3.1.85, 2.3.1.86, 2.3.1.-]. Catalysed by 3-oxoacyl-[acyl-carrier-protein] synthase I (fabB, K00647); fatty acid synthase, animal type (FASN, K00665); fatty acid synthase subunit alpha, fungi type (FAS2, K00667); 3-oxoacyl-[acyl-carrier-protein] synthase II (fabF, OXSM, K09458); fatty acid synthase, bacteria type (fas, K11533).
(2) Acetoacetyl-[acp] => (3R)-3-Hydroxybutanoyl-[acyl-carrier protein]. Reaction R04533: (3R)-3-Hydroxybutanoyl-[acyl-carrier protein] + NADP+ <=> Acetoacetyl-[acp] + NADPH + H+ [EC 1.1.1.100, 2.3.1.85, 2.3.1.86, 1.1.1.-, 2.3.1.-]. Catalysed by 3-oxoacyl-[acyl-carrier protein] reductase (fabG, OAR1, K00059); fatty acid synthase, animal type (FASN, K00665); fatty acid synthase subunit alpha, fungi type (FAS2, K00667); fatty acid synthase, bacteria type (fas, K11533); carbonyl reductase 4 / 3-oxoacyl-[acyl-carrier protein] reductase beta subunit (CBR4, K11539).
(3) (3R)-3-Hydroxybutanoyl-[acyl-carrier protein] => But-2-enoyl-[acyl-carrier protein]. Reaction R04428: (3R)-3-Hydroxybutanoyl-[acyl-carrier protein] <=> But-2-enoyl-[acyl-carrier protein] + H2O [EC 2.3.1.85, 2.3.1.86, 4.2.1.59, 2.3.1.-, 4.2.1.-]. Catalysed by fatty acid synthase, animal type (FASN, K00665); fatty acid synthase subunit beta, fungi type (FAS1, K00668); 3-hydroxyacyl-[acyl-carrier protein] dehydratase / trans-2-decenoyl-[acyl-carrier protein] isomerase (fabA, K01716); 3-hydroxyacyl-[acyl-carrier-protein] dehydratase (fabZ, K02372); fatty acid synthase, bacteria type (fas, K11533); UDP-3-O-[3-hydroxymyristoyl] N-acetylglucosamine deacetylase / 3-hydroxyacyl-[acyl-carrier-protein] dehydratase (lpxC-fabZ, K16363); 3-hydroxyacyl-thioester dehydratase, animal type (HTD2, K22540); 3-hydroxyacyl-thioester dehydratase, fungi type (HTD2, K22541).
(4) But-2-enoyl-[acyl-carrier protein] => Butyryl-[acp]. Reaction R04429: Butyryl-[acp] + NAD+ <=> But-2-enoyl-[acyl-carrier protein] + NADH + H+ [EC 1.3.1.9, 2.3.1.-]. Catalysed by enoyl-[acyl-carrier protein] reductase I (fabI, K00208); enoyl-[acyl-carrier protein] reductase / trans-2-enoyl-CoA reductase (NAD+) (fabV, ter, K00209); enoyl-[acyl-carrier protein] reductase II (fabK, K02371); fatty acid synthase, bacteria type (fas, K11533). Alternatively: Reaction R04430: Butyryl-[acp] + NADP+ <=> But-2-enoyl-[acyl-carrier protein] + NADPH + H+ [EC 1.3.1.10, 1.3.1.104, 1.3.1.39, 2.3.1.85, 2.3.1.86, 1.3.1.-]. Catalysed by enoyl-[acyl-carrier protein] reductase I (fabI, K00208); fatty acid synthase, animal type (FASN, K00665); fatty acid synthase subunit beta, fungi type (FAS1, K00668); mitochondrial enoyl-[acyl-carrier protein] reductase / trans-2-enoyl-CoA reductase (MECR, NRBF1, K07512); enoyl-[acyl-carrier protein] reductase III (fabL, K10780).
(5) Butyryl-[acp] + Malonyl-[acyl-carrier protein] => 3-Oxohexanoyl-[acp]. Reaction R04952: Butyryl-[acp] + Malonyl-[acyl-carrier protein] <=> 3-Oxohexanoyl-[acp] + CO2 + Acyl-carrier protein [EC 2.3.1.179, 2.3.1.41, 2.3.1.85, 2.3.1.86, 2.3.1.-]. Catalysed by 3-oxoacyl-[acyl-carrier-protein] synthase I (fabB, K00647); fatty acid synthase, animal type (FASN, K00665); fatty acid synthase subunit alpha, fungi type (FAS2, K00667); 3-oxoacyl-[acyl-carrier-protein] synthase II (fabF, OXSM, K09458); fatty acid synthase, bacteria type (fas, K11533).
(6) 3-Oxohexanoyl-[acp] => (3R)-3-Hydroxyhexanoyl-[acyl-carrier protein]. Reaction R04953: (3R)-3-Hydroxyhexanoyl-[acyl-carrier protein] + NADP+ <=> 3-Oxohexanoyl-[acp] + NADPH + H+ [EC 1.1.1.100, 2.3.1.85, 2.3.1.86, 1.1.1.-, 2.3.1.-]. Catalysed by 3-oxoacyl-[acyl-carrier protein] reductase (fabG, OAR1, K00059); fatty acid synthase, animal type (FASN, K00665); fatty acid synthase subunit alpha, fungi type (FAS2, K00667); fatty acid synthase, bacteria type (fas, K11533); carbonyl reductase 4 / 3-oxoacyl-[acyl-carrier protein] reductase beta subunit (CBR4, K11539).
(7) (3R)-3-Hydroxyhexanoyl-[acyl-carrier protein] => trans-Hex-2-enoyl-[acp]. Reaction R04954: (3R)-3-Hydroxyhexanoyl-[acyl-carrier protein] <=> trans-Hex-2-enoyl-[acp] + H2O [EC 2.3.1.85, 2.3.1.86, 4.2.1.59, 2.3.1.-, 4.2.1.-]. Catalysed by fatty acid synthase, animal type (FASN, K00665); fatty acid synthase subunit beta, fungi type (FAS1, K00668); 3-hydroxyacyl-[acyl-carrier protein] dehydratase / trans-2-decenoyl-[acyl-carrier protein] isomerase (fabA, K01716); 3-hydroxyacyl-[acyl-carrier-protein] dehydratase (fabZ, K02372); fatty acid synthase, bacteria type (fas, K11533); UDP-3-O-[3-hydroxymyristoyl] N-acetylglucosamine deacetylase / 3-hydroxyacyl-[acyl-carrier-protein] dehydratase (lpxC-fabZ, K16363); 3-hydroxyacyl-thioester dehydratase, animal type (HTD2, K22540); 3-hydroxyacyl-thioester dehydratase, fungi type (HTD2, K22541).
(8) trans-Hex-2-enoyl-[acp] => Hexanoyl-[acp]. Reaction R04955: Hexanoyl-[acp] + NAD+ <=> trans-Hex-2-enoyl-[acp] + NADH + H+ [EC 1.3.1.9, 2.3.1.-]. Catalysed by enoyl-[acyl-carrier protein] reductase I (fabI, K00208); enoyl-[acyl-carrier protein] reductase / trans-2-enoyl-CoA reductase (NAD+) (fabV, ter, K00209); enoyl-[acyl-carrier protein] reductase II (fabK, K02371); fatty acid synthase, bacteria type (fas, K11533). Alternatively: Reaction R04956: Hexanoyl-[acp] + NADP+ <=> trans-Hex-2-enoyl-[acp] + NADPH + H+ [EC 1.3.1.10, 1.3.1.104, 1.3.1.39, 2.3.1.85, 2.3.1.86, 1.3.1.-]. Catalysed by enoyl-[acyl-carrier protein] reductase I (fabI, K00208); fatty acid synthase, animal type (FASN, K00665); fatty acid synthase subunit beta, fungi type (FAS1, K00668); mitochondrial enoyl-[acyl-carrier protein] reductase / trans-2-enoyl-CoA reductase (MECR, NRBF1, K07512); enoyl-[acyl-carrier protein] reductase III (fabL, K10780).
(9) Hexanoyl-[acp] + Malonyl-[acyl-carrier protein] => 3-Oxooctanoyl-[acp]. Reaction R04957: Hexanoyl-[acp] + Malonyl-[acyl-carrier protein] <=> 3-Oxooctanoyl-[acp] + CO2 + Acyl-carrier protein [EC 2.3.1.179, 2.3.1.41, 2.3.1.85, 2.3.1.86, 2.3.1.-]. Catalysed by 3-oxoacyl-[acyl-carrier-protein] synthase I (fabB, K00647); fatty acid synthase, animal type (FASN, K00665); fatty acid synthase subunit alpha, fungi type (FAS2, K00667); 3-oxoacyl-[acyl-carrier-protein] synthase II (fabF, OXSM, K09458); fatty acid synthase, bacteria type (fas, K11533).
(10) 3-Oxooctanoyl-[acp] => (3R)-3-Hydroxyoctanoyl-[acyl-carrier protein]. Reaction R04536: (3R)-3-Hydroxyoctanoyl-[acyl-carrier protein] + NADP+ <=> 3-Oxooctanoyl-[acp] + NADPH + H+ [EC 1.1.1.100, 2.3.1.85, 2.3.1.86, 1.1.1.-, 2.3.1.-]. Catalysed by 3-oxoacyl-[acyl-carrier protein] reductase (fabG, OAR1, K00059); fatty acid synthase, animal type (FASN, K00665); fatty acid synthase subunit alpha, fungi type (FAS2, K00667); fatty acid synthase, bacteria type (fas, K11533); carbonyl reductase 4 / 3-oxoacyl-[acyl-carrier protein] reductase beta subunit (CBR4, K11539).
(11) (3R)-3-Hydroxyoctanoyl-[acyl-carrier protein] => trans-Oct-2-enoyl-[acp]. Reaction R04537: (3R)-3-Hydroxyoctanoyl-[acyl-carrier protein] <=> trans-Oct-2-enoyl-[acp] + H2O [EC 2.3.1.85, 2.3.1.86, 4.2.1.59, 2.3.1.-, 4.2.1.-]. Catalysed by fatty acid synthase, animal type (FASN, K00665); fatty acid synthase subunit beta, fungi type (FAS1, K00668); 3-hydroxyacyl-[acyl-carrier protein] dehydratase / trans-2-decenoyl-[acyl-carrier protein] isomerase (fabA, K01716); 3-hydroxyacyl-[acyl-carrier-protein] dehydratase (fabZ, K02372); fatty acid synthase, bacteria type (fas, K11533); UDP-3-O-[3-hydroxymyristoyl] N-acetylglucosamine deacetylase / 3-hydroxyacyl-[acyl-carrier-protein] dehydratase (lpxC-fabZ, K16363); 3-hydroxyacyl-thioester dehydratase, animal type (HTD2, K22540); 3-hydroxyacyl-thioester dehydratase, fungi type (HTD2, K22541).
(12) trans-Oct-2-enoyl-[acp] => Octanoyl-[acp]. Reaction R04958: Octanoyl-[acp] + NAD+ <=> trans-Oct-2-enoyl-[acp] + NADH + H+ [EC 1.3.1.9, 2.3.1.-]. Catalysed by enoyl-[acyl-carrier protein] reductase I (fabI, K00208); enoyl-[acyl-carrier protein] reductase / trans-2-enoyl-CoA reductase (NAD+) (fabV, ter, K00209); enoyl-[acyl-carrier protein] reductase II (fabK, K02371); fatty acid synthase, bacteria type (fas, K11533). Alternatively: Reaction R04959: Octanoyl-[acp] + NADP+ <=> trans-Oct-2-enoyl-[acp] + NADPH + H+ [EC 1.3.1.10, 1.3.1.104, 1.3.1.39, 2.3.1.85, 2.3.1.86, 1.3.1.-]. Catalysed by enoyl-[acyl-carrier protein] reductase I (fabI, K00208); fatty acid synthase, animal type (FASN, K00665); fatty acid synthase subunit beta, fungi type (FAS1, K00668); mitochondrial enoyl-[acyl-carrier protein] reductase / trans-2-enoyl-CoA reductase (MECR, NRBF1, K07512); enoyl-[acyl-carrier protein] reductase III (fabL, K10780).
(13) Octanoyl-[acp] + Malonyl-[acyl-carrier protein] => 3-Oxodecanoyl-[acp]. Reaction R04960: Octanoyl-[acp] + Malonyl-[acyl-carrier protein] <=> 3-Oxodecanoyl-[acp] + CO2 + Acyl-carrier protein [EC 2.3.1.179, 2.3.1.41, 2.3.1.85, 2.3.1.86, 2.3.1.-]. Catalysed by 3-oxoacyl-[acyl-carrier-protein] synthase I (fabB, K00647); fatty acid synthase, animal type (FASN, K00665); fatty acid synthase subunit alpha, fungi type (FAS2, K00667); 3-oxoacyl-[acyl-carrier-protein] synthase II (fabF, OXSM, K09458); fatty acid synthase, bacteria type (fas, K11533).
(14) 3-Oxodecanoyl-[acp] => (3R)-3-Hydroxydecanoyl-[acyl-carrier protein]. Reaction R04534: (3R)-3-Hydroxydecanoyl-[acyl-carrier protein] + NADP+ <=> 3-Oxodecanoyl-[acp] + NADPH [EC 1.1.1.100, 2.3.1.85, 2.3.1.86, 1.1.1.-, 2.3.1.-]. Catalysed by 3-oxoacyl-[acyl-carrier protein] reductase (fabG, OAR1, K00059); fatty acid synthase, animal type (FASN, K00665); fatty acid synthase subunit alpha, fungi type (FAS2, K00667); fatty acid synthase, bacteria type (fas, K11533); carbonyl reductase 4 / 3-oxoacyl-[acyl-carrier protein] reductase beta subunit (CBR4, K11539).
(15) (3R)-3-Hydroxydecanoyl-[acyl-carrier protein] => trans-Dec-2-enoyl-[acp]. Reaction R04535: (3R)-3-Hydroxydecanoyl-[acyl-carrier protein] <=> trans-Dec-2-enoyl-[acp] + H2O [EC 2.3.1.85, 2.3.1.86, 4.2.1.59, 2.3.1.-, 4.2.1.-]. Catalysed by fatty acid synthase, animal type (FASN, K00665); fatty acid synthase subunit beta, fungi type (FAS1, K00668); 3-hydroxyacyl-[acyl-carrier protein] dehydratase / trans-2-decenoyl-[acyl-carrier protein] isomerase (fabA, K01716); 3-hydroxyacyl-[acyl-carrier-protein] dehydratase (fabZ, K02372); fatty acid synthase, bacteria type (fas, K11533); UDP-3-O-[3-hydroxymyristoyl] N-acetylglucosamine deacetylase / 3-hydroxyacyl-[acyl-carrier-protein] dehydratase (lpxC-fabZ, K16363); 3-hydroxyacyl-thioester dehydratase, animal type (HTD2, K22540); 3-hydroxyacyl-thioester dehydratase, fungi type (HTD2, K22541).
(16) trans-Dec-2-enoyl-[acp] => Decanoyl-[acp]. Reaction R04961: Decanoyl-[acp] + NAD+ <=> trans-Dec-2-enoyl-[acp] + NADH + H+ [EC 1.3.1.9, 2.3.1.-]. Catalysed by enoyl-[acyl-carrier protein] reductase I (fabI, K00208); enoyl-[acyl-carrier protein] reductase / trans-2-enoyl-CoA reductase (NAD+) (fabV, ter, K00209); enoyl-[acyl-carrier protein] reductase II (fabK, K02371); fatty acid synthase, bacteria type (fas, K11533). Alternatively: Reaction R04962: Decanoyl-[acp] + NADP+ <=> trans-Dec-2-enoyl-[acp] + NADPH + H+ [EC 1.3.1.10, 1.3.1.104, 1.3.1.39, 2.3.1.85, 2.3.1.86, 1.3.1.-]. Catalysed by enoyl-[acyl-carrier protein] reductase I (fabI, K00208); fatty acid synthase, animal type (FASN, K00665); fatty acid synthase subunit beta, fungi type (FAS1, K00668); mitochondrial enoyl-[acyl-carrier protein] reductase / trans-2-enoyl-CoA reductase (MECR, NRBF1, K07512); enoyl-[acyl-carrier protein] reductase III (fabL, K10780).
(17) Decanoyl-[acp] + Malonyl-[acyl-carrier protein] => 3-Oxododecanoyl-[acp]. Reaction R04963: Decanoyl-[acp] + Malonyl-[acyl-carrier protein] <=> 3-Oxododecanoyl-[acp] + CO2 + Acyl-carrier protein [EC 2.3.1.179, 2.3.1.41, 2.3.1.85, 2.3.1.86, 2.3.1.-]. Catalysed by 3-oxoacyl-[acyl-carrier-protein] synthase I (fabB, K00647); fatty acid synthase, animal type (FASN, K00665); fatty acid synthase subunit alpha, fungi type (FAS2, K00667); 3-oxoacyl-[acyl-carrier-protein] synthase II (fabF, OXSM, K09458); fatty acid synthase, bacteria type (fas, K11533).
(18) 3-Oxododecanoyl-[acp] => (3R)-3-Hydroxydodecanoyl-[acyl-carrier protein]. Reaction R04964: (3R)-3-Hydroxydodecanoyl-[acyl-carrier protein] + NADP+ <=> 3-Oxododecanoyl-[acp] + NADPH + H+ [EC 1.1.1.100, 2.3.1.85, 2.3.1.86, 1.1.1.-, 2.3.1.-]. Catalysed by 3-oxoacyl-[acyl-carrier protein] reductase (fabG, OAR1, K00059); fatty acid synthase, animal type (FASN, K00665); fatty acid synthase subunit alpha, fungi type (FAS2, K00667); fatty acid synthase, bacteria type (fas, K11533); carbonyl reductase 4 / 3-oxoacyl-[acyl-carrier protein] reductase beta subunit (CBR4, K11539).
(19) (3R)-3-Hydroxydodecanoyl-[acyl-carrier protein] => trans-Dodec-2-enoyl-[acp]. Reaction R04965: (3R)-3-Hydroxydodecanoyl-[acyl-carrier protein] <=> trans-Dodec-2-enoyl-[acp] + H2O [EC 2.3.1.85, 2.3.1.86, 4.2.1.59, 2.3.1.-, 4.2.1.-]. Catalysed by fatty acid synthase, animal type (FASN, K00665); fatty acid synthase subunit beta, fungi type (FAS1, K00668); 3-hydroxyacyl-[acyl-carrier protein] dehydratase / trans-2-decenoyl-[acyl-carrier protein] isomerase (fabA, K01716); 3-hydroxyacyl-[acyl-carrier-protein] dehydratase (fabZ, K02372); fatty acid synthase, bacteria type (fas, K11533); UDP-3-O-[3-hydroxymyristoyl] N-acetylglucosamine deacetylase / 3-hydroxyacyl-[acyl-carrier-protein] dehydratase (lpxC-fabZ, K16363); 3-hydroxyacyl-thioester dehydratase, animal type (HTD2, K22540); 3-hydroxyacyl-thioester dehydratase, fungi type (HTD2, K22541).
(20) trans-Dodec-2-enoyl-[acp] => Dodecanoyl-[acyl-carrier protein]. Reaction R04724: Dodecanoyl-[acyl-carrier protein] + NAD+ <=> trans-Dodec-2-enoyl-[acp] + NADH + H+ [EC 1.3.1.9, 2.3.1.-]. Catalysed by enoyl-[acyl-carrier protein] reductase I (fabI, K00208); enoyl-[acyl-carrier protein] reductase / trans-2-enoyl-CoA reductase (NAD+) (fabV, ter, K00209); enoyl-[acyl-carrier protein] reductase II (fabK, K02371); fatty acid synthase, bacteria type (fas, K11533). Alternatively: Reaction R04725: Dodecanoyl-[acyl-carrier protein] + NADP+ <=> trans-Dodec-2-enoyl-[acp] + NADPH + H+ [EC 1.3.1.10, 1.3.1.104, 1.3.1.39, 2.3.1.85, 2.3.1.86, 1.3.1.-]. Catalysed by enoyl-[acyl-carrier protein] reductase I (fabI, K00208); fatty acid synthase, animal type (FASN, K00665); fatty acid synthase subunit beta, fungi type (FAS1, K00668); mitochondrial enoyl-[acyl-carrier protein] reductase / trans-2-enoyl-CoA reductase (MECR, NRBF1, K07512); enoyl-[acyl-carrier protein] reductase III (fabL, K10780).
(21) Dodecanoyl-[acyl-carrier protein] + Malonyl-[acyl-carrier protein] => 3-Oxotetradecanoyl-[acp]. Reaction R04726: Dodecanoyl-[acyl-carrier protein] + Malonyl-[acyl-carrier protein] <=> 3-Oxotetradecanoyl-[acp] + CO2 + Acyl-carrier protein [EC 2.3.1.179, 2.3.1.41, 2.3.1.85, 2.3.1.86, 2.3.1.-]. Catalysed by 3-oxoacyl-[acyl-carrier-protein] synthase I (fabB, K00647); fatty acid synthase, animal type (FASN, K00665); fatty acid synthase subunit alpha, fungi type (FAS2, K00667); 3-oxoacyl-[acyl-carrier-protein] synthase II (fabF, OXSM, K09458); fatty acid synthase, bacteria type (fas, K11533).
(22) 3-Oxotetradecanoyl-[acp] => (3R)-3-Hydroxytetradecanoyl-[acyl-carrier protein]. Reaction R04566: (3R)-3-Hydroxytetradecanoyl-[acyl-carrier protein] + NADP+ <=> 3-Oxotetradecanoyl-[acp] + NADPH + H+ [EC 1.1.1.100, 2.3.1.85, 2.3.1.86, 1.1.1.-, 2.3.1.-]. Catalysed by 3-oxoacyl-[acyl-carrier protein] reductase (fabG, OAR1, K00059); fatty acid synthase, animal type (FASN, K00665); fatty acid synthase subunit alpha, fungi type (FAS2, K00667); fatty acid synthase, bacteria type (fas, K11533); carbonyl reductase 4 / 3-oxoacyl-[acyl-carrier protein] reductase beta subunit (CBR4, K11539).
(23) (3R)-3-Hydroxytetradecanoyl-[acyl-carrier protein] => trans-Tetradec-2-enoyl-[acp]. Reaction R04568: (3R)-3-Hydroxytetradecanoyl-[acyl-carrier protein] <=> trans-Tetradec-2-enoyl-[acp] + H2O [EC 2.3.1.85, 2.3.1.86, 4.2.1.59, 2.3.1.-, 4.2.1.-]. Catalysed by fatty acid synthase, animal type (FASN, K00665); fatty acid synthase subunit beta, fungi type (FAS1, K00668); 3-hydroxyacyl-[acyl-carrier protein] dehydratase / trans-2-decenoyl-[acyl-carrier protein] isomerase (fabA, K01716); 3-hydroxyacyl-[acyl-carrier-protein] dehydratase (fabZ, K02372); fatty acid synthase, bacteria type (fas, K11533); UDP-3-O-[3-hydroxymyristoyl] N-acetylglucosamine deacetylase / 3-hydroxyacyl-[acyl-carrier-protein] dehydratase (lpxC-fabZ, K16363); 3-hydroxyacyl-thioester dehydratase, animal type (HTD2, K22540); 3-hydroxyacyl-thioester dehydratase, fungi type (HTD2, K22541).
(24) trans-Tetradec-2-enoyl-[acp] => Tetradecanoyl-[acp]. Reaction R04966: Tetradecanoyl-[acp] + NAD+ <=> trans-Tetradec-2-enoyl-[acp] + NADH + H+ [EC 1.3.1.9, 2.3.1.-]. Catalysed by enoyl-[acyl-carrier protein] reductase I (fabI, K00208); enoyl-[acyl-carrier protein] reductase / trans-2-enoyl-CoA reductase (NAD+) (fabV, ter, K00209); enoyl-[acyl-carrier protein] reductase II (fabK, K02371); fatty acid synthase, bacteria type (fas, K11533). Alternatively: Reaction R04967: Tetradecanoyl-[acp] + NADP+ <=> trans-Tetradec-2-enoyl-[acp] + NADPH + H+ [EC 1.3.1.10, 1.3.1.104, 1.3.1.39, 2.3.1.85, 2.3.1.86, 1.3.1.-]. Catalysed by enoyl-[acyl-carrier protein] reductase I (fabI, K00208); fatty acid synthase, animal type (FASN, K00665); fatty acid synthase subunit beta, fungi type (FAS1, K00668); mitochondrial enoyl-[acyl-carrier protein] reductase / trans-2-enoyl-CoA reductase (MECR, NRBF1, K07512); enoyl-[acyl-carrier protein] reductase III (fabL, K10780).
(25) Tetradecanoyl-[acp] + Malonyl-[acyl-carrier protein] => 3-Oxohexadecanoyl-[acp]. Reaction R04968: Tetradecanoyl-[acp] + Malonyl-[acyl-carrier protein] <=> 3-Oxohexadecanoyl-[acp] + CO2 + Acyl-carrier protein [EC 2.3.1.179, 2.3.1.41, 2.3.1.85, 2.3.1.86, 2.3.1.-]. Catalysed by 3-oxoacyl-[acyl-carrier-protein] synthase I (fabB, K00647); fatty acid synthase, animal type (FASN, K00665); fatty acid synthase subunit alpha, fungi type (FAS2, K00667); 3-oxoacyl-[acyl-carrier-protein] synthase II (fabF, OXSM, K09458); fatty acid synthase, bacteria type (fas, K11533).
(26) 3-Oxohexadecanoyl-[acp] => (3R)-3-Hydroxypalmitoyl-[acyl-carrier protein]. Reaction R04543: (3R)-3-Hydroxypalmitoyl-[acyl-carrier protein] + NADP+ <=> 3-Oxohexadecanoyl-[acp] + NADPH + H+ [EC 1.1.1.100, 2.3.1.85, 2.3.1.86, 1.1.1.-, 2.3.1.-]. Catalysed by 3-oxoacyl-[acyl-carrier protein] reductase (fabG, OAR1, K00059); fatty acid synthase, animal type (FASN, K00665); fatty acid synthase subunit alpha, fungi type (FAS2, K00667); fatty acid synthase, bacteria type (fas, K11533); carbonyl reductase 4 / 3-oxoacyl-[acyl-carrier protein] reductase beta subunit (CBR4, K11539).
(27) (3R)-3-Hydroxypalmitoyl-[acyl-carrier protein] => trans-Hexadec-2-enoyl-[acp]. Reaction R04544: (3R)-3-Hydroxypalmitoyl-[acyl-carrier protein] <=> trans-Hexadec-2-enoyl-[acp] + H2O [EC 2.3.1.85, 2.3.1.86, 4.2.1.59, 2.3.1.-, 4.2.1.-]. Catalysed by fatty acid synthase, animal type (FASN, K00665); fatty acid synthase subunit beta, fungi type (FAS1, K00668); 3-hydroxyacyl-[acyl-carrier protein] dehydratase / trans-2-decenoyl-[acyl-carrier protein] isomerase (fabA, K01716); 3-hydroxyacyl-[acyl-carrier-protein] dehydratase (fabZ, K02372); fatty acid synthase, bacteria type (fas, K11533); UDP-3-O-[3-hydroxymyristoyl] N-acetylglucosamine deacetylase / 3-hydroxyacyl-[acyl-carrier-protein] dehydratase (lpxC-fabZ, K16363); 3-hydroxyacyl-thioester dehydratase, animal type (HTD2, K22540); 3-hydroxyacyl-thioester dehydratase, fungi type (HTD2, K22541).
(28) trans-Hexadec-2-enoyl-[acp] => Hexadecanoyl-[acp]. Reaction R04969: Hexadecanoyl-[acp] + NAD+ <=> trans-Hexadec-2-enoyl-[acp] + NADH + H+ [EC 1.3.1.9, 2.3.1.-]. Catalysed by enoyl-[acyl-carrier protein] reductase I (fabI, K00208); enoyl-[acyl-carrier protein] reductase / trans-2-enoyl-CoA reductase (NAD+) (fabV, ter, K00209); enoyl-[acyl-carrier protein] reductase II (fabK, K02371); fatty acid synthase, bacteria type (fas, K11533). Alternatively: Reaction R04970: Hexadecanoyl-[acp] + NADP+ <=> trans-Hexadec-2-enoyl-[acp] + NADPH + H+ [EC 1.3.1.10, 1.3.1.104, 1.3.1.39, 2.3.1.85, 2.3.1.86, 1.3.1.-]. Catalysed by enoyl-[acyl-carrier protein] reductase I (fabI, K00208); fatty acid synthase, animal type (FASN, K00665); fatty acid synthase subunit beta, fungi type (FAS1, K00668); mitochondrial enoyl-[acyl-carrier protein] reductase / trans-2-enoyl-CoA reductase (MECR, NRBF1, K07512); enoyl-[acyl-carrier protein] reductase III (fabL, K10780).

Reaction sequence 2:
(1) Palmitoyl-CoA => trans-Hexadec-2-enoyl-CoA. Reaction R01279: Palmitoyl-CoA + FAD <=> trans-Hexadec-2-enoyl-CoA + FADH2 [EC 1.3.3.6, 1.3.8.7, 1.3.8.8, 1.3.8.9, 1.3.99.-]. Catalysed by acyl-CoA oxidase (ACOX1_3, POX1, K00232); acyl-CoA dehydrogenase (ACADM, acd, K00249); long-chain-acyl-CoA dehydrogenase (ACADL, K00255); acyl-CoA dehydrogenase (fadE, K06445); very long chain acyl-CoA dehydrogenase (ACADVL, K09479).
(2) trans-Hexadec-2-enoyl-CoA <=> (S)-3-Hydroxyhexadecanoyl-CoA. Reaction R04738: (S)-3-Hydroxyhexadecanoyl-CoA <=> trans-Hexadec-2-enoyl-CoA + H2O [EC 4.2.1.17, 4.2.1.74]. Catalysed by enoyl-CoA hydratase (paaF, echA, K01692); 3-hydroxyacyl-CoA dehydrogenase / enoyl-CoA hydratase / 3-hydroxybutyryl-CoA epimerase (fadJ, K01782); 3-hydroxyacyl-CoA dehydrogenase / enoyl-CoA hydratase / 3-hydroxybutyryl-CoA epimerase / enoyl-CoA isomerase (fadB, K01825); enoyl-CoA hydratase (ECHS1, K07511); enoyl-CoA hydratase / 3-hydroxyacyl-CoA dehydrogenase / 3,2-trans-enoyl-CoA isomerase (EHHADH, K07514); enoyl-CoA hydratase / long-chain 3-hydroxyacyl-CoA dehydrogenase (HADHA, K07515); enoyl-CoA hydratase/3-hydroxyacyl-CoA dehydrogenase (MFP2, K10527); enoyl-CoA hydratase (fadB, K13767).
(3) (S)-3-Hydroxyhexadecanoyl-CoA <=> 3-Oxopalmitoyl-CoA. Reaction R04737: (S)-3-Hydroxyhexadecanoyl-CoA + NAD+ <=> 3-Oxopalmitoyl-CoA + NADH + H+ [EC 1.1.1.211, 1.1.1.35]. Catalysed by 3-hydroxyacyl-CoA dehydrogenase (HADH, K00022); 3-hydroxyacyl-CoA dehydrogenase / enoyl-CoA hydratase / 3-hydroxybutyryl-CoA epimerase (fadJ, K01782); 3-hydroxyacyl-CoA dehydrogenase / enoyl-CoA hydratase / 3-hydroxybutyryl-CoA epimerase / enoyl-CoA isomerase (fadB, K01825); enoyl-CoA hydratase / 3-hydroxyacyl-CoA dehydrogenase / 3,2-trans-enoyl-CoA isomerase (EHHADH, K07514); enoyl-CoA hydratase / long-chain 3-hydroxyacyl-CoA dehydrogenase (HADHA, K07515); 3-hydroxyacyl-CoA dehydrogenase (fadN, K07516); enoyl-CoA hydratase/3-hydroxyacyl-CoA dehydrogenase (MFP2, K10527).
(4) 3-Oxopalmitoyl-CoA <=> Tetradecanoyl-CoA + Acetyl-CoA. Reaction R03991: Tetradecanoyl-CoA + Acetyl-CoA <=> CoA + 3-Oxopalmitoyl-CoA [EC 2.3.1.155, 2.3.1.16]. Catalysed by acetyl-CoA acyltransferase (fadA, fadI, K00632); acetyl-CoA acyltransferase 2 (ACAA2, K07508); acetyl-CoA acyltransferase (HADHB, K07509); acetyl-CoA acyltransferase 1 (ACAA1, POT1, K07513).
(5) Tetradecanoyl-CoA => trans-Tetradec-2-enoyl-CoA. Reaction R03990: Tetradecanoyl-CoA + FAD <=> trans-Tetradec-2-enoyl-CoA + FADH2 [EC 1.3.3.6, 1.3.8.7, 1.3.8.8, 1.3.8.9, 1.3.99.-]. Catalysed by acyl-CoA oxidase (ACOX1_3, POX1, K00232); acyl-CoA dehydrogenase (ACADM, acd, K00249); long-chain-acyl-CoA dehydrogenase (ACADL, K00255); acyl-CoA dehydrogenase (fadE, K06445); very long chain acyl-CoA dehydrogenase (ACADVL, K09479).
(6) trans-Tetradec-2-enoyl-CoA <=> (S)-3-Hydroxytetradecanoyl-CoA. Reaction R04740: (S)-3-Hydroxytetradecanoyl-CoA <=> trans-Tetradec-2-enoyl-CoA + H2O [EC 4.2.1.17, 4.2.1.74]. Catalysed by enoyl-CoA hydratase (paaF, echA, K01692); 3-hydroxyacyl-CoA dehydrogenase / enoyl-CoA hydratase / 3-hydroxybutyryl-CoA epimerase (fadJ, K01782); 3-hydroxyacyl-CoA dehydrogenase / enoyl-CoA hydratase / 3-hydroxybutyryl-CoA epimerase / enoyl-CoA isomerase (fadB, K01825); enoyl-CoA hydratase (ECHS1, K07511); enoyl-CoA hydratase / 3-hydroxyacyl-CoA dehydrogenase / 3,2-trans-enoyl-CoA isomerase (EHHADH, K07514); enoyl-CoA hydratase / long-chain 3-hydroxyacyl-CoA dehydrogenase (HADHA, K07515); enoyl-CoA hydratase/3-hydroxyacyl-CoA dehydrogenase (MFP2, K10527); enoyl-CoA hydratase (fadB, K13767).
(7) (S)-3-Hydroxytetradecanoyl-CoA <=> 3-Oxotetradecanoyl-CoA. Reaction R04739: (S)-3-Hydroxytetradecanoyl-CoA + NAD+ <=> 3-Oxotetradecanoyl-CoA + NADH [EC 1.1.1.211, 1.1.1.35]. Catalysed by 3-hydroxyacyl-CoA dehydrogenase (HADH, K00022); 3-hydroxyacyl-CoA dehydrogenase / enoyl-CoA hydratase / 3-hydroxybutyryl-CoA epimerase (fadJ, K01782); 3-hydroxyacyl-CoA dehydrogenase / enoyl-CoA hydratase / 3-hydroxybutyryl-CoA epimerase / enoyl-CoA isomerase (fadB, K01825); enoyl-CoA hydratase / 3-hydroxyacyl-CoA dehydrogenase / 3,2-trans-enoyl-CoA isomerase (EHHADH, K07514); enoyl-CoA hydratase / long-chain 3-hydroxyacyl-CoA dehydrogenase (HADHA, K07515); 3-hydroxyacyl-CoA dehydrogenase (fadN, K07516); enoyl-CoA hydratase/3-hydroxyacyl-CoA dehydrogenase (MFP2, K10527).
(8) 3-Oxotetradecanoyl-CoA <=> Lauroyl-CoA + Acetyl-CoA. Reaction R03858: Lauroyl-CoA + Acetyl-CoA <=> CoA + 3-Oxotetradecanoyl-CoA [EC 2.3.1.16]. Catalysed by acetyl-CoA acyltransferase (fadA, fadI, K00632); acetyl-CoA acyltransferase 2 (ACAA2, K07508); acetyl-CoA acyltransferase (HADHB, K07509); acetyl-CoA acyltransferase 1 (ACAA1, POT1, K07513).
(9) Lauroyl-CoA => 2-trans-Dodecenoyl-CoA. Reaction R03857: Lauroyl-CoA + FAD <=> 2-trans-Dodecenoyl-CoA + FADH2 [EC 1.3.3.6, 1.3.8.7, 1.3.8.8, 1.3.99.-]. Catalysed by acyl-CoA oxidase (ACOX1_3, POX1, K00232); acyl-CoA dehydrogenase (ACADM, acd, K00249); long-chain-acyl-CoA dehydrogenase (ACADL, K00255); acyl-CoA dehydrogenase (fadE, K06445).
(10) 2-trans-Dodecenoyl-CoA <=> (S)-3-Hydroxydodecanoyl-CoA. Reaction R04170: (S)-3-Hydroxydodecanoyl-CoA <=> 2-trans-Dodecenoyl-CoA + H2O [EC 4.2.1.17, 4.2.1.74]. Catalysed by enoyl-CoA hydratase (paaF, echA, K01692); 3-hydroxyacyl-CoA dehydrogenase / enoyl-CoA hydratase / 3-hydroxybutyryl-CoA epimerase (fadJ, K01782); 3-hydroxyacyl-CoA dehydrogenase / enoyl-CoA hydratase / 3-hydroxybutyryl-CoA epimerase / enoyl-CoA isomerase (fadB, K01825); enoyl-CoA hydratase (ECHS1, K07511); enoyl-CoA hydratase / 3-hydroxyacyl-CoA dehydrogenase / 3,2-trans-enoyl-CoA isomerase (EHHADH, K07514); enoyl-CoA hydratase / long-chain 3-hydroxyacyl-CoA dehydrogenase (HADHA, K07515); enoyl-CoA hydratase/3-hydroxyacyl-CoA dehydrogenase (MFP2, K10527); enoyl-CoA hydratase (fadB, K13767).
(11) (S)-3-Hydroxydodecanoyl-CoA <=> 3-Oxododecanoyl-CoA. Reaction R04741: (S)-3-Hydroxydodecanoyl-CoA + NAD+ <=> 3-Oxododecanoyl-CoA + NADH + H+ [EC 1.1.1.211, 1.1.1.35]. Catalysed by 3-hydroxyacyl-CoA dehydrogenase (HADH, K00022); 3-hydroxyacyl-CoA dehydrogenase / enoyl-CoA hydratase / 3-hydroxybutyryl-CoA epimerase (fadJ, K01782); 3-hydroxyacyl-CoA dehydrogenase / enoyl-CoA hydratase / 3-hydroxybutyryl-CoA epimerase / enoyl-CoA isomerase (fadB, K01825); enoyl-CoA hydratase / 3-hydroxyacyl-CoA dehydrogenase / 3,2-trans-enoyl-CoA isomerase (EHHADH, K07514); enoyl-CoA hydratase / long-chain 3-hydroxyacyl-CoA dehydrogenase (HADHA, K07515); 3-hydroxyacyl-CoA dehydrogenase (fadN, K07516); enoyl-CoA hydratase/3-hydroxyacyl-CoA dehydrogenase (MFP2, K10527).
(12) 3-Oxododecanoyl-CoA <=> Decanoyl-CoA + Acetyl-CoA. Reaction R04742: Decanoyl-CoA + Acetyl-CoA <=> CoA + 3-Oxododecanoyl-CoA [EC 2.3.1.16]. Catalysed by acetyl-CoA acyltransferase (fadA, fadI, K00632); acetyl-CoA acyltransferase 2 (ACAA2, K07508); acetyl-CoA acyltransferase (HADHB, K07509); acetyl-CoA acyltransferase 1 (ACAA1, POT1, K07513).
(13) Decanoyl-CoA => trans-Dec-2-enoyl-CoA. Reaction R04754: Decanoyl-CoA + FAD <=> trans-Dec-2-enoyl-CoA + FADH2 [EC 1.3.3.6, 1.3.8.7, 1.3.8.8, 1.3.99.-]. Catalysed by acyl-CoA oxidase (ACOX1_3, POX1, K00232); acyl-CoA dehydrogenase (ACADM, acd, K00249); long-chain-acyl-CoA dehydrogenase (ACADL, K00255); acyl-CoA dehydrogenase (fadE, K06445).
(14) trans-Dec-2-enoyl-CoA <=> (S)-Hydroxydecanoyl-CoA. Reaction R04744: (S)-Hydroxydecanoyl-CoA <=> trans-Dec-2-enoyl-CoA + H2O [EC 4.2.1.17, 4.2.1.74]. Catalysed by enoyl-CoA hydratase (paaF, echA, K01692); 3-hydroxyacyl-CoA dehydrogenase / enoyl-CoA hydratase / 3-hydroxybutyryl-CoA epimerase (fadJ, K01782); 3-hydroxyacyl-CoA dehydrogenase / enoyl-CoA hydratase / 3-hydroxybutyryl-CoA epimerase / enoyl-CoA isomerase (fadB, K01825); enoyl-CoA hydratase (ECHS1, K07511); enoyl-CoA hydratase / 3-hydroxyacyl-CoA dehydrogenase / 3,2-trans-enoyl-CoA isomerase (EHHADH, K07514); enoyl-CoA hydratase / long-chain 3-hydroxyacyl-CoA dehydrogenase (HADHA, K07515); enoyl-CoA hydratase/3-hydroxyacyl-CoA dehydrogenase (MFP2, K10527); enoyl-CoA hydratase (fadB, K13767).
(15) (S)-Hydroxydecanoyl-CoA <=> 3-Oxodecanoyl-CoA. Reaction R04743: (S)-Hydroxydecanoyl-CoA + NAD+ <=> 3-Oxodecanoyl-CoA + NADH + H+ [EC 1.1.1.211, 1.1.1.35]. Catalysed by 3-hydroxyacyl-CoA dehydrogenase (HADH, K00022); enoyl-CoA hydratase / 3-hydroxyacyl-CoA dehydrogenase / 3,2-trans-enoyl-CoA isomerase (EHHADH, K07514); enoyl-CoA hydratase / long-chain 3-hydroxyacyl-CoA dehydrogenase (HADHA, K07515); 3-hydroxyacyl-CoA dehydrogenase (fadN, K07516); enoyl-CoA hydratase/3-hydroxyacyl-CoA dehydrogenase (MFP2, K10527).

The pathway described above: Fatty acid metabolism
KEGG reference pathway map01212
Class: Pathway map
